Pathway figure: Schematic diagram illustrating reciprocal regulation between iNOS and Cx43 under inflammatory situations
Paper: Reciprocal Regulation between Proinflammatory Cytokine-induced Inducible NO Synthase (iNOS) and Connexin43 in Bladder Smooth Muscle Cells. Kai Li, et al. J Biol Chem. 2011 Dec 2;286(48):41552-41562. PMC3308866, F9
Possible Homo sapiens genes, matched automatically to the figure's text: CREM, CREB3L4, PRKACA, GJA1, RELB, PRKAR2A, RELA, PRKACB, REL, CREB5, PRKACG, NFKB2, ATF2, PRKAR2B, PRKAR1A, ATF1, CREB3L2, NFKB1, CREB1, CREB3L1, PRKAR1B, CREB3L3, CREB3

Caption: Schematic diagram illustrating reciprocal regulation between iNOS and Cx43 under inflammatory situations. Inflammatory stimuli elicit an NFκB-dependent expression of iNOS and production of NO, which activates the cAMP signaling pathway, leading to increased Cx43 expression and function. Meanwhile, the increased Cx43 exerts negative feedback regulation on iNOS expression and NO production.
